Organism: Saccharomyces cerevisiae S288C
Source: CYC2008 curated catalogue

Subunits:
1. MNN9
2. VAN1

Method: Affinity Capture-Western
References: PMID 12235155

Complex: alpha-1,6-mannosyltransferase complex(Van1p/Mnn9p)